Relations of Homo sapiens CARD8 in Comparative Toxicogenomics Database, through Pathway Commons
Gene-to-gene relations here were derived automatically, often by joining two papers through a shared chemical. They need not mean that one gene acts on the other.

CARD8 has its expression controlled by NOG [PMID 27188386].
CARD8 is affected by Aroclor 1254 [PMID 16934159]; CGP 52608 [PMID 28238834]; Copper [PMID 20971185]; aflatoxin B1 [PMID 27153756]; all-trans-retinoic acid [PMID 33167477]; benzo[a]pyrene [PMID 27901495]; butanal [PMID 26079696]; cannabidiol [PMID 27932991]; coumestrol [PMID 19167446]; cyclosporin A [PMID 20106945]; dorsomorphin [PMID 27188386]; doxorubicin [PMID 29803840]; fonofos [PMID 22847954]; methyl methanesulfonate [PMID 23649840]; paracetamol [PMID 29067470]; paraquat [PMID 18836921]; parathion [PMID 22847954]; phenylmercury acetate [PMID 26272509, 27188386]; sodium arsenite [PMID 28595984]; sunitinib [PMID 31533062]; temozolomide [PMID 31758290]; terbufos [PMID 22847954]; valproic acid [PMID 23179753, 24383497, 24935251, 25192806, 25979313, 26272509 and 3 more]; zoledronic acid [PMID 20977926].
CARD8 is in a complex with RORA.